Paclitaxel poliglumex (USAN/INN)
KEGG drug D05333

Properties
Formula: H2O(C52H56N2O16(C5H7NO3)b(C5H7NO3)a)n

Efficacy
Antineoplastic, Tubulin depolymerization inhibitor

Pathways of the targets
Gap junction (hsa04540)

Metabolism
Enzyme: CYP2C8, CYP3A4

Interactions
Drug interaction

Class
Metabolizing enzyme substrate
DG02918  CYP2C8 substrate
DG01633  CYP3A/CYP3A4 substrate
DG02913  CYP3A4 substrate

Classification
Anatomical Therapeutic Chemical (ATC) classification > L ANTINEOPLASTIC AND IMMUNOMODULATING AGENTS > L01 ANTINEOPLASTIC AGENTS > L01C PLANT ALKALOIDS AND OTHER NATURAL PRODUCTS > L01CD Taxanes > L01CD03 Paclitaxel poliglumex
Drug groups > Metabolizing enzyme substrate > DG02918  CYP2C8 substrate > DG01430  Paclitaxel
Drug groups > Metabolizing enzyme substrate > DG01633  CYP3A/CYP3A4 substrate > DG02913  CYP3A4 substrate > DG01430  Paclitaxel
Target-based classification of drugs > Not elsewhere classified > Cellular process > Cytoskeleton > TUBB
Drug metabolizing enzymes and transporters [br08309.html] > Drug metabolizing enzymes

Comment
ATC code: L01CD03
Chemical structure group: DG01430
Product (DG01430): D00491<JP/US>

Cross-references
CAS: 263351-82-2
PubChem: 47207019
LigandBox: D05333
